Organism: Homo sapiens

Regulation collected from pathway and interaction resources:
EGR1 (Early growth response protein 1) induces transcription of [this gene product] [TransmiR; PMID 25650716, 25703326]
BRCA1 (Breast cancer type 1 susceptibility protein) regulates transcription of [this gene product] [TransmiR; PMID 22936386]
DNMT1 (DNA (cytosine-5)-methyltransferase 1) regulates transcription of [this gene product] [TransmiR; PMID 22935141]
IL6 (Interleukin-6) represses transcription of [this gene product] [TransmiR; PMID 20146264]

Target: hsa-miR-152-3p
Identifier: MIMAT0000438